Caffeine
Canis lupus familiaris, Comparative Toxicogenomics Database, MeSH D002110

Effects on cell and tissue processes:
- Caffeine results in increased positive regulation of ryanodine-sensitive calcium-release channel activity, in Pulmonary Artery, Muscle, Smooth, Vascular, Cells, Cultured (PMID 17640951)
- cyclopiazonic acid inhibits the reaction [Caffeine results in increased positive regulation of ryanodine-sensitive calcium-release channel activity], in Pulmonary Artery, Muscle, Smooth, Vascular, Cells, Cultured (PMID 17640951)
- FLA 365 inhibits the reaction [Caffeine results in increased positive regulation of ryanodine-sensitive calcium-release channel activity], in Pulmonary Artery, Muscle, Smooth, Vascular, Cells, Cultured (PMID 17640951)
- Ryanodine inhibits the reaction [Caffeine results in increased positive regulation of ryanodine-sensitive calcium-release channel activity], in Pulmonary Artery, Muscle, Smooth, Vascular, Cells, Cultured (PMID 17640951)
- [Caffeine co-treated with Nicotine] results in increased regulation of blood pressure, in Arteries (PMID 9213197)
- [Caffeine co-treated with Nicotine] results in increased regulation of blood pressure, in Pulmonary Artery (PMID 9213197)
- Caffeine inhibits the reaction [Cocaine results in increased regulation of blood pressure], in Cardiovascular System (PMID 15458688)
- Caffeine inhibits the reaction [Nicotine results in increased regulation of blood pressure], in Arteries (PMID 9213197)
- Caffeine inhibits the reaction [Nicotine results in increased regulation of blood pressure], in Pulmonary Artery (PMID 9213197)
- Caffeine results in increased regulation of blood pressure, in Cardiovascular System (PMID 15458688)
- Cocaine promotes the reaction [Caffeine results in increased regulation of blood pressure], in Cardiovascular System (PMID 15458688)
- [Caffeine co-treated with Nicotine] results in increased regulation of heart rate, in Heart (PMID 9213197)
- Caffeine inhibits the reaction [Cocaine results in increased regulation of heart rate], in Cardiovascular System (PMID 15458688)
- Caffeine inhibits the reaction [Nicotine results in increased regulation of heart rate], in Heart (PMID 9213197)
- Caffeine results in increased regulation of heart rate, in Cardiovascular System (PMID 15458688)
- Caffeine results in increased regulation of heart rate, in Heart Atria (PMID 19914141)
- Cocaine promotes the reaction [Caffeine results in increased regulation of heart rate], in Cardiovascular System (PMID 15458688)
- [Caffeine co-treated with Nicotine] results in increased vasoconstriction, in Blood Vessels (PMID 9213197)
- Caffeine inhibits the reaction [Nicotine results in increased vasoconstriction], in Blood Vessels (PMID 9213197)
- Caffeine inhibits the reaction [ATL 146e results in increased vasodilation], in Coronary Vessels (PMID 12427424)
